Pathway: GMP biosynthesis
Organism: Shewanella woodyi (strain ATCC 51908 / MS32)

Class: Purine metabolism

Sub-pathway: GMP from XMP (L-Gln route)
Step 1 of 1: GMP synthase [glutamine-hydrolyzing], gene guaA (Swoo_1560), UniProt B1KLC1, EC 6.3.5.2
  XMP + L-glutamine + ATP + H2O = GMP + L-glutamate + AMP + diphosphate + 2 H(+) [RHEA:11680]
  Function: Catalyzes the synthesis of GMP from XMP.
  Evidence for the pathway: by sequence model
